EC 2.4.1.12: cellulose synthase (UDP-forming) (BRENDA) (part 3 of 3)

Organism:
- Landsberg erecta ecotype, gene CESA7; Arabidopsis thaliana [Atanassov 2009]

References:
[Atanassov 2009] Atanassov, I.; Pittman, J.; Turner, S. Elucidating the mechanisms of assembly and subunit interaction of the cellulose synthase complex of Arabidopsis secondary cell walls (2009), J. Biol. Chem., 284, 3833-3841.